Pathway: pentose phosphate pathway
Organism: Fervidobacterium nodosum (strain ATCC 35602 / DSM 5306 / Rt17-B1)

Class: Carbohydrate degradation

Sub-pathway: D-glyceraldehyde 3-phosphate and beta-D-fructose 6-phosphate from D-ribose 5-phosphate and D-xylulose 5-phosphate (non-oxidative stage)
Step 2 of 3: Transaldolase, gene tal (Fnod_1229), UniProt A7HME3, EC 2.2.1.2
  D-sedoheptulose 7-phosphate + D-glyceraldehyde 3-phosphate = D-erythrose 4-phosphate + beta-D-fructose 6-phosphate [RHEA:17053]
  Location: Cytoplasm
  Function: Transaldolase involved in the non-oxidative phase in the pentose phosphate pathway. Catalyzes the reversible conversion of sedoheptulose-7-phosphate and D-glyceraldehyde 3-phosphate into erythrose-4-phosphate and beta-D-fructose 6-phosphate. Transaldolase is important for the balance of metabolites in the pentose-phosphate pathway.
  Evidence for the pathway: by sequence model
